crb1 (ZFIN:ZDB-GENE-050208-382)
GO-CAM causal activity model. Organism: Danio rerio.

Annotated activities:
- crb1 acts causally upstream of or within establishment or maintenance of epithelial cell apical/basal polarity [genetic interaction: PMID 24071007]
Other statements:
- crb1 (part of protein-containing complex) [physical interaction: PMID 21262462]